L-carnitine degradation I (MetaCyc pathway; reactions matched in BKMS-react)

1. 4-trimethylammoniobutanoyl-CoA + L-carnitine = 4-trimethylammoniobutanoate + L-carnitinyl-CoA
   enzyme: L-carnitine CoA-transferase (EC 2.8.3.21) [Escherichia coli K-12 caiB]
   note: natural substrates
   ids: MetaCyc RXN0-3601; BRENDA BR50972
2. gamma-butyrobetainyl-CoA + oxidized electron-transfer flavoprotein + H+ = crotonobetainyl-CoA + reduced electron-transfer flavoprotein
   enzyme: crotonobetainyl-CoA reductase (EC 1.3.8.13) [Escherichia coli K-12 caiA]
   note: natural substrates, generic, protein
   ids: MetaCyc CROBETREDUCT-RXN
3. L-carnitinyl-CoA = (E)-4-(trimethylammonio)but-2-enoyl-CoA + H2O
   enzyme: crotonobetainyl-CoA hydratase (EC 4.2.1.149) [Escherichia coli K-12 caiD]
   note: natural substrates
   ids: MetaCyc CARNDETRU-RXN; SABIO-RK 15548; BRENDA BR51002
4. ATP + L-carnitine + CoA = AMP + diphosphate + L-carnitinyl-CoA
   enzyme: carnitine-CoA ligase (EC 6.2.1.48) [Escherichia coli K-12 caiC]
   note: natural substrates
   ids: MetaCyc LCARNCOALIG-RXN; BRENDA BR51632
5. gamma-butyrobetaine + L-carnitine = gamma-butyrobetaine + L-carnitine
   enzyme: no enzyme assigned
   note: natural substrates
   ids: MetaCyc TRANS-RXN-100
Gene names in square brackets are Swiss-Prot proteins with that EC number.